The Mitochondrial EF Hand Ca2+ Uniporter Regulator (MICU) Family (TC 8.A.44)

Transporter Classification Database family. Class 8: Accessory Factors Involved in Transport; subclass 8.A: Auxiliary transport proteins. Superfamily: Calmodulin/Calcineurin/KChIP (CaCa) Superfamily. 6 transport systems.

8.A.44.1.1  The mitochondrial EF hand Ca2+ uptake porter (MCU; TC# 1.A.77) regulator (MICU1; 476 aas) (also called Ca2+-binding atopy-related autoantigen CALC, or AraCALC) (Perocchi et al., 2010). It is homologous to the bifunctional glutamine amidotransferase/anthranylate phosphoribosyl transferase (PRK14607). It contributes to metabolism-insulin secretion coupling in clonal pancreatic beta-cells (Alam et al. 2012). MCU forms a complex with MICU1, MICU2 and EMRE in animals (Yuan et al. 2020). Human duchenne muscular dystrophy is associated with the inhibition of calcium uniport in mitochondria and an increased sensitivity of the organelles to the calcium-induced permeability transition (Dubinin et al. 2020). Cardiac mitochondria exhibit higher calcium retention capacity and higher rates of calcium uptake during sleep periods. This is associated with higher expression of clock gene Bmal1, lower expression of per2, greater expression of MICU1 gene (mitochondrial calcium uptake 1), and lower expression of the mitochondrial transition pore regulator gene cyclophilin D. Protein levels of mitochondrial calcium uniporter (MCU), MICU2, and sodium/calcium exchanger (NCLX) were also higher at sleep onset relative to wake periods. While complex I and II-dependent oxygen utilization and the transmembrane potential of cardiac mitochondria were lower during sleep, ROS production was increased, presumably due to mitochondrial calcium sequestration. Thus, retaining mitochondrial calcium in the heart during sleep dissipates the membrane potential, slows respiratory activities, and increases ROS levels, which may contribute to increased vulnerability to cardiac stress during the sleep-wake transition. This pronounced daily oscillations in mitochondrial functions pertaining to stress vulnerability may at least in part explain diurnal prevalence of cardiac pathologies.
  Example: MICU1 of Homo sapiens (Q9BPX6) [Animals]
  Protein: MICU1 (Q9BPX6) - Calcium uptake protein 1, mitochondrial - Homo sapiens (Human) - 1 TMS - Mitochondrion inner membrane / Single-pass membrane protein
  Structures: 4NSC, 4NSD, 6K7Y, 6LB7, 6LB8, 6LE5, 6WDN, 6WDO, 6XJV, 6XJX, 6XQN, 6XQO
  PMIDs: 14702039, 11230166, 15164054, 15489334, 9806765, 16002733, 20693986

8.A.44.1.2  The EF-hand-containing calcium-binding protein of the calcium uniporter, MICU2 or EFHA1 of 434 aas. Together with MICU1 (TC# 8.A.44.1.1) and EMRE, it forms a complex with and regulates Ca2+ uniport activity in animals (Yuan et al. 2020).
  Example: MICU2 of Homo sapiens [Animals]
  Protein: MICU2 (Q8IYU8) - Calcium uptake protein 2, mitochondrial - Homo sapiens (Human) - 1 TMS - Mitochondrion
  Structures: 6AGH, 6IIH, 6K7Y, 6LB7, 6LB8, 6LE5, 6WDN, 6WDO, 6XJV, 6XJX, 6XQN, 6XQO

8.A.44.1.3  MICU1 homologue (461 aas)
  Example: MICU homologue of Dictyostelium discoideum (Q54JS1) [Slime molds]
  Protein: DDB_G0287825 (Q54JS1) - Putative uncharacterized protein - Dictyostelium discoideum (Slime mold)
  PMIDs: 15875012

8.A.44.1.4  MICU1 Homologue (373 aas)
  Example: MICU1 of Chlorella variabilis (E1ZEL6) [Plants]
  Protein: CHLNCDRAFT_133931 (E1ZEL6) - Putative uncharacterized protein - Chlorella variabilis
  PMIDs: 20852019
  Pfam: PF00036

8.A.44.1.5  Homologue of MICU1 (448 aas)
  Example: MICU1 homologue of Leishmania mexicana (E9AL21) [Euglenozoa]
  Protein: LMXM_07_0110 (E9AL21) - Putative uncharacterized protein - Leishmania mexicana MHOM/GT/2001/U1103 - 1 TMS
  Pfam: PF00036

8.A.44.1.6  MICU1 homologue (451 aas)
  Example: MICU homologue of Chlamydomonas reinhardtii (A8JGI1) [Algae]
  Protein: CHLRE_12g499350v5 (A8JGI1) - Predicted protein - Chlamydomonas reinhardtii - 1 TMS
  PMIDs: 17932292
  Pfam: PF00036